Type: protein
Organism: Homo sapiens

Curated causal relations that act on it:
- STAT4 (Signal transducer and activator of transcription 4) increases the expression of [this protein] by transcriptional regulation (indirect).
  Evidence (PMID 12372421; Homo sapiens, natural killer cell): IL-12-induced expression of the perforin gene in NK cells is directly regulated by STAT4, which binds, most likely as a homo-tetramer, to the tandem STAT-binding sequences in the perforin gene promoter.

Regulated entity: PRF1
Identifier: P14222
Protein name: Perforin-1